Transport Outer Membrane Porin in Shigella flexneri 2a str. 2457T
Subsystem of iS_1188, a genome-scale metabolic model of Shigella flexneri 2a str. 2457T. It holds 18 reactions and 4 genes.

- Oxaloacetate [extracellular space] ⇌ Oxaloacetate [periplasm]. Oxaloacetate transport via diffusion extracellular to periplasm (EC 5.3.2.2), encoded by ompN or phoE or ompC. MetaNetX MNXR102100.
- Salmochelin-SX [extracellular space] ⇌ Salmochelin-SX [periplasm]. Salmochelin SX via diffusion extracellular to periplasm, encoded by phoE or ompN or ompC. MetaNetX MNXR104262.
- Cis-Aconitate [extracellular space] ⇌ Cis-Aconitate [periplasm]. Cisaconitat transport via diffusion extracellular to periplasm, encoded by phoE or ompN or ompC. MetaNetX MNXR95381.
- 3-Phospho-D-glycerate [extracellular space] ⇌ 3-Phospho-D-glycerate [periplasm]. 3 Phospho D glycerate transport via diffusion extracellular to periplasm, encoded by phoE or ompN or ompC. MetaNetX MNXR94974.
- Aminoimidazole-riboside [extracellular space] ⇌ Aminoimidazole-riboside [periplasm]. Aminoimidazole riboside transport via diffusion extracellular to periplasm, encoded by phoE or ompN or ompC. MetaNetX MNXR95648.
- Deoxyribose [extracellular space] ⇌ Deoxyribose [periplasm]. Deoxyribose transport via diffusion extracellular to periplasm, encoded by phoE or ompN or ompC. MetaNetX MNXR97783.
- Tetrathionate [extracellular space] ⇌ Tetrathionate [periplasm]. Tetrathionate transport via diffusion extracellular to periplasm, encoded by phoE or ompN or ompC. MetaNetX MNXR104796.
- 2-Aminoethylphosphonate [extracellular space] ⇌ 2-Aminoethylphosphonate [periplasm]. AEP transport via diffusion extracellular to periplasm, encoded by phoE or ompN or ompC. MetaNetX MNXR95499.
- D-Tagatose [extracellular space] ⇌ D-Tagatose [periplasm]. D Tagatose transport via diffusion extracellular to periplasm, encoded by phoE or ompN or ompC. MetaNetX MNXR104707.
- D-Glycerate 2-phosphate [extracellular space] ⇌ D-Glycerate 2-phosphate [periplasm]. D Glycerate 2 phosphate transport via diffusion extracellular to periplasm, encoded by phoE or ompN or ompC. MetaNetX MNXR94826.
- Formamide [extracellular space] ⇌ Formamide [periplasm]. Formamide transport via diffusion extracellular to periplasm, encoded by phoE or ompN or ompC. MetaNetX MNXR99611.
- Cellobiose [extracellular space] ⇌ Cellobiose [periplasm]. Cellobiose transport transport via diffusion extracellular to periplasm, encoded by phoE or ompF or ompN or ompC. MetaNetX MNXR96760.
- Raffinose [extracellular space] ⇌ Raffinose [periplasm]. Raffinose transport transport via diffusion extracellular to periplasm, encoded by phoE or ompF or ompN or ompC. MetaNetX MNXR103418.
- 3 Hydroxyphenylacetic acid [extracellular space] ⇌ 3 Hydroxyphenylacetic acid [periplasm]. 3 hydroxyphenylacetic acid transport via diffusion extracellular to periplasm, encoded by phoE or ompF or ompN or ompC. MetaNetX MNXR94986.
- D Galactosamine [extracellular space] ⇌ D Galactosamine [periplasm]. D Galactosamine transport transport via diffusion extracellular to periplasm, encoded by phoE or ompF or ompN or ompC. MetaNetX MNXR99933.
- Salicin [extracellular space] ⇌ Salicin [periplasm]. Salicin transport transport via diffusion extracellular to periplasm, encoded by phoE or ompF or ompN or ompC. MetaNetX MNXR104264.
- Isocitrate [extracellular space] ⇌ Isocitrate [periplasm]. Citrate transport via diffusion extracellular to periplasm, encoded by phoE or ompN or ompC. MetaNetX MNXR100788.
- L Cystine [extracellular space] ⇌ L Cystine [periplasm]. L cystine transport via diffusion extracellular to periplasm, encoded by phoE or ompN or ompC. MetaNetX MNXR97004.

Genes: ompN, phoE, ompC, ompF